hsa-miR-802
Homo sapiens, miRTarBase

Content: experimentally tested microRNA to target interactions; genes are those of the organism named

Repressed targets with strong evidence (5):
- EGFR (epidermal growth factor receptor): Luciferase reporter assay, Western blotting, Immunohistochemistry (IHC), Translational profiling, in vitro cullelar assays, qRT-PCR, in vivo gain/loss-of-function experiments; PMID 32210368
- MECP2 (methyl-CpG binding protein 2): Immunohistochemistry, Luciferase reporter assay, qRT-PCR, Western blot (site AAAUAUAUCACCAGGACUGUUACUC, UUGUUCCAGUUGUUAGUUACUAC); Luciferase reporter assay, qRT-PCR, Microarray; PMID 19897480, 20388499
- MYLIP (myosin regulatory light chain interacting protein): Luciferase reporter assay, Western blotting, qRT-PCR; PMID 33185588
- PRKAB1 (protein kinase AMP-activated non-catalytic subunit beta 1): Luciferase reporter assay, Western blotting, qRT-PCR; PMID 33391522
- RAN (RAN, member RAS oncogene family): Luciferase reporter assay, Western blotting, qRT-PCR; PMID 32273766

Weak evidence from HITS-CLIP, PMID 19536157 (1):
STX1B

Weak evidence from HITS-CLIP, PMID 23313552 (3):
TJP1, RTN3, DIS3

Weak evidence from HITS-CLIP, PMID 23824327 (2):
- PELP1 (proline, glutamate and leucine rich protein 1)
- TNPO1 (transportin 1)

Weak evidence from HITS-CLIP, PMID 27418678 (2):
PHEX, ZNF708

Weak evidence from HITS-CLIP, PMID 28735896 (1):
MET

Weak evidence from PAR-CLIP, PMID 20371350 (11):
- BTF3L4 (basic transcription factor 3 like 4)
- C18orf32 (chromosome 18 open reading frame 32)
- CAPZA1 (capping actin protein of muscle Z-line subunit alpha 1)
- DDX21 (DExD-box helicase 21)
- GRPEL2 (GrpE like 2, mitochondrial)
- KIAA1549L (KIAA1549 like)
- MLLT10 (MLLT10 histone lysine methyltransferase DOT1L cofactor)
- RPL17-C18orf32 (RPL17-C18orf32 readthrough)
- SF1 (splicing factor 1)
- ZNF711 (ZFX family zinc finger ZNF711)
- ZNF724 (zinc finger protein 724)

Weak evidence from PAR-CLIP, PMID 21572407 (8):
- AASDHPPT (aminoadipate-semialdehyde dehydrogenase-phosphopantetheinyl transferase)
- EPC2 (enhancer of polycomb 2)
- KPNA1 (karyopherin subunit alpha 1)
- PTBP1 (polypyrimidine tract binding protein 1)
- RPL7L1 (ribosomal protein L7 like 1)
- SLC35A5 (solute carrier family 35 member A5)
- SYNCRIP (synaptotagmin binding cytoplasmic RNA interacting protein)
- TJAP1 (tight junction associated protein 1)

Weak evidence from PAR-CLIP, PMID 22012620 (6):
AGO2, FAM81B, FGD6, FRY, HMBOX1, KLHL15

Weak evidence from PAR-CLIP, PMID 22100165 (2):
- ANKRD26 (ankyrin repeat domain 26)
- COL4A5 (collagen type IV alpha 5 chain)

Weak evidence from PAR-CLIP, PMID 22291592 (1):
- DENND1B (DENN domain containing 1B)

Weak evidence from PAR-CLIP, PMID 23446348 (7):
PHTF2, ATG12, SLC4A1, DNTTIP2, NPM3, PAFAH1B2, ARPP19

Weak evidence from PAR-CLIP, PMID 23592263 (12):
HMGN1 SPRED1 TMED5 PPP1R15B FAM3C KNL1 KPNA2 RNF41 RWDD2A ARID2 ALDH9A1 SNRPE

Weak evidence from PAR-CLIP, PMID 24398324 (3):
RNF6, TP53INP1, CREBBP

Weak evidence from PAR-CLIP, PMID 26701625 (3):
HSPA8 RALY SHLD2

Weak evidence from PAR-CLIP, PMID 27292025 (4):
- COX8A (cytochrome c oxidase subunit 8A)
- LATS2 (large tumor suppressor kinase 2)
- LDLR (low density lipoprotein receptor)
- RDH11 (retinol dehydrogenase 11)
